A KEGG ortholog group

## Functional classification
  KEGG Orthology (KO) > Not Included in Pathway or Brite > Unclassified: metabolism > Enzymes with EC numbers
  Enzymes > 4. Lyases > 4.2  Carbon-oxygen lyases > 4.2.3  Acting on phosphates > 4.2.3.94  this ortholog

The ortholog described above: gamma-curcumene synthase
KEGG ortholog K21933
Symbol: TPSA
EC: 4.2.3.94

## Cross-references
  GO: 0102064

## References
  Deguerry F et al. The diverse sesquiterpene profile of patchouli, Pogostemon cablin, is correlated with a limited number of sesquiterpene synthases. Arch Biochem Biophys 454:123-36 (2006) doi:10.1016/j.abb.2006.08.006
